Quinone Biosynthesis in Saccharomyces cerevisiae
Subsystem of Szappanos2011_GeneticInteractionNetwork_YeastMetabolism (BioModels MODEL1107190000), a genome-scale metabolic model of Saccharomyces cerevisiae. It holds 17 reactions and 9 genes.

reaction | equation | compartment | EC | gene rule | PMID
34HPLFM: 3 4 hydroxyphenyl lactate formation | 3 4 Hydroxyphenyl pyruvate + H + Nicotinamide adenine dinucleotide reduced → 3 4 Hydroxyphenyl lactate + NAD+ | mitochondria | 1.1.1.222, 1.1.1.237 | - | -
T4HCINNMFM: 4 hydroxycinnamate formation | 3 4 Hydroxyphenyl lactate → trans 4 Hydroxycinnamate + H2O | mitochondria | 4.2.1.- | - | -
COUCOAFm: p coumaroyl CoA formation | trans 4 Hydroxycinnamate + ATP + CoA → AMP + p coumaroyl CoA + Diphosphate | mitochondria | 6.2.1.12 | - | -
4HBZCOAFm: 4 hydroxybenzoyl CoA formation | CoA + p coumaroyl CoA + H2O + NAD+ → 4 hydroxybenoyl CoA + Acetyl CoA + H + Nicotinamide adenine dinucleotide reduced | mitochondria | - | - | -
4HBZFm: 4 hydroxybenzoate formation | 4 hydroxybenoyl CoA + H2O → 4 Hydroxybenzoate + CoA + H | mitochondria | 3.1.2.23 | - | -
HBZOPT6m: Hydroxybenzoate octaprenyltransferase mitochondrial | 4 Hydroxybenzoate + all trans Hexaprenyl diphosphate → 3 Hexaprenyl 4 hydroxybenzoate + Diphosphate | mitochondria | 2.5.1.39 | COQ2 | -
3DH5HPBMTm: S adenosyl L methionine3 hexaprenyl 4 5 dihydroxylate O methyltransferase mitochondrial | 3 Hexaprenyl 4 5 dihydroxybenzoate + S Adenosyl L methionine → 3 Hexaprenyl 4 hydroxy 5 methoxybenzoate + S Adenosyl L homocysteine + H | mitochondria | 2.1.1.114 | COQ3 and COQ4 and COQ5 and COQ6 and CAT5 and COQ8 and COQ9 | -
3HPH5MBDCm: 3 Hexaprenyl 4 hydroxy 5 methoxybenzoate decarboxylase mitochondrial | 3 Hexaprenyl 4 hydroxy 5 methoxybenzoate → 2 Hexaprenyl 6 methoxyphenol + CO2 | mitochondria | 4.1.1 | - | -
2HP6MPMOm: 2 Hexaprenyl 6 methoxyphenol monooxygenase mitochondrial | 2 Hexaprenyl 6 methoxyphenol + O2 → 2 Hexaprenyl 6 methoxy 1 4 benzoquinone + H2O | mitochondria | - | COQ3 and COQ4 and COQ5 and COQ6 and CAT5 and COQ8 and COQ9 | -
2HPMBQMTm: 2 hexaprenyl 6 methoxy 1 4 benzoquinone methyltransferase mitochondrial | 2 Hexaprenyl 6 methoxy 1 4 benzoquinone + S Adenosyl L methionine → 2 hexaprenyl 3 methyl 6 methoxy 1 4 benzoquinone + S Adenosyl L homocysteine + H | mitochondria | - | COQ3 and COQ4 and COQ5 and COQ6 and CAT5 and COQ8 and COQ9 | -
2HPMMBQMOm: 2 hexaprenyl 3 methyl 6 methoxy 1 4 benzoquinone monooxygenase mitochondrial | 2 hexaprenyl 3 methyl 6 methoxy 1 4 benzoquinone + 0.5 O2 → 2 hexaprenyl 3 methyl 5 hydroxy 6 methoxy 1 4 benzoquinone | mitochondria | - | COQ3 and COQ4 and COQ5 and COQ6 and CAT5 and COQ8 and COQ9 | -
2HMHMBQMTm: 2 hexaprenyl 3 methyl 5 hydroxy 6 methoxy 1 4 benzoquinone methyltransferase mitochondrial | 2 hexaprenyl 3 methyl 5 hydroxy 6 methoxy 1 4 benzoquinone + S Adenosyl L methionine → S Adenosyl L homocysteine + H + Ubiquinone 6 | mitochondria | - | COQ3 and COQ4 and COQ5 and COQ6 and CAT5 and COQ8 and COQ9 | -
3OPHB5Hm: 3 Hexaprenyl 4 5 dihydroxybenzoate hydroxylase mitochondrial | 3 Hexaprenyl 4 hydroxybenzoate + 0.5 O2 → 3 Hexaprenyl 4 5 dihydroxybenzoate | cytosol | - | - | -
CHRPL: Chorismate pyruvate lyase | chorismate → 4 Hydroxybenzoate + Pyruvate | cytosol | 4.1.3.40 | - | -
GGTT: geranylgeranyltranstransferase | Geranylgeranyl diphosphate + Isopentenyl diphosphate → all trans Pentaprenyl diphosphate + Diphosphate | cytosol | 2.5.1.81 | - | -
PPTTm: trans pentaprenyltranstransferase mitochondrial | Isopentenyl diphosphate + all trans Pentaprenyl diphosphate → all trans Hexaprenyl diphosphate + Diphosphate | mitochondria | 2.5.1.33 | COQ1 | -
QUILSYN: Quinolinate Synthase Eukaryotic | 2 Amino 3 carboxymuconate semialdehyde → H + H2O + Quinolinate | cytosol | - | - | -